# PrpR regulon

Organism: Colwellia psychrerythraea 34H
Source: RegPrecise 3
Regulator type: Transcription factor
Regulation mode: repressor
Size: 6 genes in 4 operons
Method: comparative genomics reconstruction; positions are relative to the first gene's start codon

Regulated operons:
- prpR-prpB-prpC. Sites: ATTGTCGACAAT at -141 (score 5.8); TTTGTCGACAAT at -69 (score 5.1). Genes: prpR (CPS_2823): Propionate catabolism transcriptional regulator, GntR family; prpB (CPS_2822): Methylisocitrate lyase (EC 4.1.3.30); prpC (CPS_2821): 2-methylcitrate synthase (EC 2.3.3.5).
- MADE_03684. Sites: CTTGTTAACAAT at -162 (score 4.2); ATTGTCGACAAT at -93 (score 5.8); ATTGTCGACAAT at -31 (score 5.8). Genes: MADE_03684 (CPS_2159): putative membrane protein.
- acnB. Sites: ATTTCCGACAAT at -292 (score 4.4); AGTGTCGACAAT at -142 (score 5.3); AGTGTCTCCAAT at -27 (score 4). Genes: acnB (CPS_4800): Aconitate hydratase 2 (EC 4.2.1.3).
- prpE. Sites: ATTGTCGACATA at -265 (score 4.6); TTTGTCGACAGT at -53 (score 4.6). Genes: prpE (CPS_0917): Propionyl CoA synthase.

Biological process: Methylcitrate utilization
Effector: 2-methylcitrate
Regulator family: GntR/Others
Regulator locus tag: CPS_2823
Regulog: PrpR - Alteromonadales
